# protein-tyrosine sulfotransferase
EC 2.8.2.20
Class: Transferases > Transferring sulfur-containing groups > Sulfotransferases
Systematic name: 3'-phosphoadenylyl-sulfate:protein-tyrosine O-sulfonotransferase
Also called: tyrosylprotein sulfotransferase; 3'-phosphoadenylyl-sulfate:protein-tyrosine O-sulfotransferase

Reaction:
- 3'-phosphoadenylyl sulfate + protein tyrosine = adenosine 3',5'-bisphosphate + protein tyrosine-O-sulfate

Reactions in KEGG:
- 3'-Phosphoadenylyl sulfate + Protein tyrosine <=> Adenosine 3',5'-bisphosphate + Protein tyrosine-O-sulfate (R02586)

Substrates:
- 3'-phosphoadenylyl sulfate; protein tyrosine

Products:
- adenosine 3',5'-bisphosphate; protein tyrosine-O-sulfate

Comment:
- The tyrosine residues of some specific proteins of rat pheochromocytoma cells act as acceptors.

Orthologs:
- protein-tyrosine sulfotransferase (TPST, K01021): human TPST2, TPST1
- protein-tyrosine sulfotransferase (TPST, K22218): Arabidopsis TPST

History:
- EC 2.8.2.20 created 1986

References:
- Lee RW and Huttner WB. Tyrosine-O-sulfated proteins of PC12 pheochromocytoma cells and their sulfation by a tyrosylprotein sulfotransferase. J Biol Chem 258:11326-34 (1983) PMID:6577005
